# tudor domain-containing protein 3
KEGG ortholog K18404
Symbol: TDRD3

[Functional classification]
* KEGG Orthology (KO) > Brite Hierarchies > Protein families: genetic information processing > Messenger RNA biogenesis
* KEGG Orthology (KO) > Brite Hierarchies > Protein families: genetic information processing > Chromosome and associated proteins
* Messenger RNA biogenesis > Eukaryotic type > mRNA surveillance and transport factors > mRNA cycle factors > Stress granule specific factors
* Chromosome and associated proteins > Eukaryotic type > Histone modification proteins > Other histone modification proteins

[Genes in model organisms]
* Homo sapiens (human): TDRD3
* Mus musculus (house mouse): Tdrd3
* Drosophila melanogaster (fruit fly): Tdrd3
* Caenorhabditis elegans (nematode): Y50D4C.3
* Arabidopsis thaliana (thale cress): AT5G19950
* Rattus norvegicus (rat): Tdrd3
* Danio rerio (zebrafish): tdrd3
* Oryza sativa japonica (Japanese rice): 4323867

[References]
* Linder B et al. Tdrd3 is a novel stress granule-associated protein interacting with the Fragile-X syndrome protein FMRP. Hum Mol Genet 17:3236-46 (2008) doi:10.1093/hmg/ddn219
